Relations of Homo sapiens RPL13P5 in Comparative Toxicogenomics Database, through Pathway Commons

RPL13P5 is affected by bortezomib [PMID 20977926]; methylisothiazolinone [PMID 31629900]; valproic acid [PMID 29154799].